Receptor: SLC22A5
Organism: Homo sapiens
Protein name: Organic cation/carnitine transporter 2

Ligands in cell-cell communication lists:
1. Choline: listed by MEBOCOST; metabolite transporter
2. Dopamine: listed by MEBOCOST; metabolite transporter
3. Histamine: listed by MEBOCOST; metabolite transporter
4. L-Carnitine: listed by MEBOCOST; metabolite transporter